Pathway figure: Activation of the cGAS-STING pathway can induce type-I interferonopathies or adaptive immune deficiency
Paper: Research Advances in How the cGAS-STING Pathway Controls the Cellular Inflammatory Response. Dongshan Wan, et al. Front Immunol. 2020;11:615. PMC7198750, FIGURE 4
Candidate Homo sapiens genes, from OCR of the figure and alias matching: AGXT, IFNAR1, IFNA1, IFNA2, IFNA4, IFNA5, IFNA7, IFNA8, IFNA17, IFNA6, IFNA10, IFNA13, IFNA14, IFNA16, IFNA21, NELFCD, IDO1, BBC3, IRF3, BAX

Caption: Activation of the cGAS-STING pathway can induce type-I interferonopathies or adaptive immune deficiency. Stimulator of interferon genes (STING) can be stimulated by cyclic dinucleotides (CDNs), agonist compounds and mutants. (A) STING activation in dendritic cells (DCs). When exposed to type-I interferon (IFN), neutrophils can release neutrophil extracellular traps (NETs). DCs can internalize self-DNA and trigger the cyclic-GMP-AMP synthase (cGAS)-STING pathway to secrete type-I IFN, which activates DC maturation. Type-I IFN in turn induces mitochondrial stress and decreases ATP production that increases the pH of lysosomes. Incomplete degradation of mitochondria leads to accumulation of mtDNA in the cytosol and activates STING. Mature DCs can present antigen and co-activate signaling to prime T cell-mediated adaptive immune responses. (B) STING activation in T cells. IFNα/β enhances differentiation of T helper 2 (Th2) cells but suppresses differentiation of Th1 cells. Activation of STING can induce mitotic delay and unfolded protein response (UPR), leading to reduced proliferation and promotion of apoptosis. All of the actions stated above suppress the functions of Th1 cells and lead to suppression of adaptive immune responses (Red arrows represent mechanisms limiting cellular immune responses, and black arrows represent mechanisms promoting cellular immune responses).
